9beta-Pimara-7,15-diene (cpd19493) in ModelSEED biochemistry

formula C20H32, charge 0, mass 272.0; SMILES C=C[C@]1(C)CC[C@@H]2C(=CC[C@H]3C(C)(C)CCC[C@]23C)C1; InChIKey VCOVNILQQQZROK-PIKOESSRSA-N

Synonyms: (-)-9beta-pimara-7,15-diene; (-)-9beta-pimaradiene; syn-pimara-7,15-diene; syn-pimaradiene

KEGG C18225; MetaCyc CPD-4754; ChEBI 50067

Formed in:
- syn-Copalyl diphosphate => PPi + 9beta-Pimara-7,15-diene (rxn15982, EC 4.2.3.35)
Consumed in:
- NADPH + O2 + H+ + 9beta-Pimara-7,15-diene => H2O + NADP + 9beta-Pimara-7,15-dien-19-ol (rxn16703, EC 1.14.13.144)
- 3 NADPH + 3 O2 + 2 H+ + 9beta-Pimara-7,15-diene => 4 H2O + 3 NADP + 9beta-Pimara-7,15-dien-19-oate (rxn16706, EC 1.14.13.144)
- 3 O2 + 9beta-Pimara-7,15-diene + 3 Reduced flavin <=> 4 H2O + 4 H+ + 3 Flavin + 9beta-Pimara-7,15-dien-19-oate (rxn42466)
- O2 + 9beta-Pimara-7,15-diene + Reduced flavin <=> H2O + H+ + Flavin + 9beta-Pimara-7,15-dien-19-ol (rxn43535)
- O2 + 9beta-Pimara-7,15-diene + Reduced flavin <=> H2O + H+ + Flavin + 6beta-hydroxy-9beta-pimara-7,15-diene (rxn44072)
- O2 + 9beta-Pimara-7,15-diene + Reduced flavin <=> H2O + H+ + Flavin + 9beta-pimara-7,15-diene-3beta-ol (rxn45862, EC 1.14.14.68)
- 3 O2 + 9beta-Pimara-7,15-diene + 3 reduced [NADPH--hemoprotein reductase] <=> 4 H2O + 4 H+ + 9beta-Pimara-7,15-dien-19-oate + 3 oxidized [NADPH--hemoprotein reductase] (rxn50040)
- O2 + 9beta-Pimara-7,15-diene + reduced [NADPH--hemoprotein reductase] <=> H2O + H+ + 9beta-Pimara-7,15-dien-19-ol + oxidized [NADPH--hemoprotein reductase] (rxn50041)
- O2 + 9beta-Pimara-7,15-diene + reduced [NADPH--hemoprotein reductase] <=> H2O + H+ + 9beta-pimara-7,15-diene-3beta-ol + oxidized [NADPH--hemoprotein reductase] (rxn53903)